Pathway figure: miR-18a Inhibits CDC42 and Plays a Tumour Suppressor Role in Colorectal Cancer Cells
Paper: miR-18a Inhibits CDC42 and Plays a Tumour Suppressor Role in Colorectal Cancer Cells. Karen J. Humphreys, et al. PLoS One. 2014;9(11):e112288. PMC4224453, F10
Candidate Homo sapiens genes, from OCR of the figure and alias matching: PHLPP2, PTEN, RAC1, CDC42

Caption: Some miR-17-92 cluster members activate the PI3K pathway by supressing inhibitors of the pathway ; for example, miR-19 directly targets and represses PTEN . The homeostatic function of miR-18a may be achieved through suppression of the PI3K pathway, by targeting CDC42 and reducing expression.
